Pathway figure: Interaction motifs and domains of RANKL signal intermediaries
Paper: The adaptor protein p62/SQSTM1 in osteoclast signaling pathways. Stephen McManus, et al. J Mol Signal. 2012;7:1-1. PMC3309942, Figure 1
Text mining of the figure suggests these Homo sapiens genes: TRAF6, PTMS, COIL

Caption: Interaction motifs and domains of RANKL signal intermediaries. A: p62 and an aPKC. The cytosolic p62 protein, encoded by the SQSTM1 gene, is a scaffolding protein that interacts with the RANK signaling complex, and is one of the functional links reported between RANKL and TRAF-6-mediated NF-κB activation. Multiple interaction motifs located within p62 enable recruitment of specific proteins and regulation of downstream signaling pathways. RIP binds to the ZZ domain, whereas TRAF6 interacts with the TF6-b sequence, and the aPKC isoforms, ERK, and others interact with the PB1 domain. This PB1 interaction directs the aPKCs in the NF-κB pathway. The UBA domain binds to polyubiquitin chains, and is important for the ubiquitination of TRAF6. PB1, PB1 dimerisation domain; ZZ ZNF, ZZ-type zinc finger; TF6-b, TRAF6 binding sequence; PEST, (P, Proline; E, Glutamate; S, Serine; T, Threonine) rich sequence; UBA, ubiquitin associated; PS, pseudosubstrate region; MATH, meprin and TRAF homology. B: The RANK receptor. RANK has six known putative TRAF-binding motifs (PTM 1-6) of which three have been involved in osteoclast signaling. TRAF6 binds to membrane-proximal motifs such as PTM3 (PFQEP369-373), whereas PTM5 (PVQEET559-564) and PTM6 (PVQEQ604-609) most likely interact with TRAF2 and TRAF5 [,]. In addition, three other TRAF6- binding sites have been identified, BS I (PTEDEY340-345), BS II (PLEVGE373-378) and BS III (PGEDHE447-452 [,].
